Diethylnitrosamine (part 15 of 18)
Rattus norvegicus, Comparative Toxicogenomics Database, MeSH D004052

- [Diethylnitrosamine co-treated with Phenobarbital] results in increased expression of STAT1 mRNA (PMID 27048571)
- Dexamethasone inhibits the reaction [[Diethylnitrosamine co-treated with 2-Acetylaminofluorene] results in increased activity of STAT3 protein] (PMID 12957465)
- [Diethylnitrosamine co-treated with 2-Acetylaminofluorene] results in increased activity of STAT3 protein (PMID 12957465)
- [Diethylnitrosamine co-treated with beta-Naphthoflavone] results in decreased expression of STAT5A mRNA (PMID 18164116)
- [Diethylnitrosamine co-treated with beta-Naphthoflavone] results in increased expression of STMN1 mRNA (PMID 18164116)
- [indole-3-carbinol co-treated with Diethylnitrosamine] results in increased expression of STMN1 mRNA (PMID 22129741)
- [indole-3-carbinol co-treated with Diethylnitrosamine] results in increased expression of STRA8 mRNA (PMID 22129741)
- [Diethylnitrosamine co-treated with caffeic acid phenethyl ester] results in decreased expression of STRN mRNA (PMID 20360939)
- [Diethylnitrosamine co-treated with caffeic acid phenethyl ester] results in decreased expression of STX2 mRNA (PMID 20360939)
- [Diethylnitrosamine co-treated with Clofibric Acid] affects the expression of SUCLA2 mRNA (PMID 17602206)
- [Diethylnitrosamine co-treated with beta-Naphthoflavone] results in decreased expression of SUCLG1 mRNA (PMID 18164116)
- [Diethylnitrosamine co-treated with Clofibric Acid] affects the expression of SUCLG2 mRNA (PMID 17602206)
- [Diethylnitrosamine co-treated with kojic acid co-treated with Diethylnitrosamine] results in decreased expression of SULT1A1 mRNA (PMID 18544905)
- [Diethylnitrosamine co-treated with kojic acid] results in increased expression of SULT1A1 mRNA (PMID 18544905)
- [Diethylnitrosamine co-treated with kojic acid co-treated with Diethylnitrosamine] results in decreased expression of SULT1B1 mRNA (PMID 18544905)
- [Diethylnitrosamine co-treated with kojic acid] results in increased expression of SULT1B1 mRNA (PMID 18544905)
- [Diethylnitrosamine co-treated with kojic acid co-treated with Diethylnitrosamine] results in decreased expression of SULT1C1 mRNA (PMID 18544905)
- [Diethylnitrosamine co-treated with Thioacetamide] results in decreased expression of SULT1C1 mRNA (PMID 28943392)
- [Diethylnitrosamine co-treated with beta-Naphthoflavone] results in decreased expression of SULT1C2 mRNA (PMID 18164116)
- [Diethylnitrosamine co-treated with kojic acid co-treated with Diethylnitrosamine] results in decreased expression of SULT1C2 mRNA (PMID 18544905)
- [Fenofibrate co-treated with Diethylnitrosamine] results in decreased expression of SULT1C2 mRNA (PMID 18253720)
- [Diethylnitrosamine co-treated with Thioacetamide] results in decreased expression of SULT1C2A mRNA (PMID 28943392)
- [2-Acetylaminofluorene co-treated with Diethylnitrosamine] results in decreased expression of SULT1E1 mRNA (PMID 16158176)
- [Diethylnitrosamine co-treated with 2-Acetylaminofluorene] results in decreased expression of SULT1E1 mRNA (PMID 14656948)
- [Diethylnitrosamine co-treated with Clofibric Acid] affects the expression of SULT1E1 mRNA (PMID 17602206)
- [Diethylnitrosamine co-treated with kojic acid co-treated with Diethylnitrosamine] results in decreased expression of SULT1E1 mRNA (PMID 18544905)
- [Diethylnitrosamine co-treated with Thioacetamide] results in decreased expression of SULT1E1 mRNA (PMID 28943392)
- [Fenofibrate co-treated with Diethylnitrosamine] results in decreased expression of SULT1E1 mRNA (PMID 18253720)
- [Diethylnitrosamine co-treated with beta-Naphthoflavone] results in decreased expression of SULT2A1 mRNA (PMID 18164116)
- [Diethylnitrosamine co-treated with Thioacetamide] results in decreased expression of SULT2A1 mRNA (PMID 28943392)
- [ethofenprox co-treated with Diethylnitrosamine] results in decreased expression of SULT2A1 mRNA (PMID 22467020)
- [indole-3-carbinol co-treated with Diethylnitrosamine] results in increased expression of SULT2A1 mRNA (PMID 22129741)
- [Diethylnitrosamine co-treated with beta-Naphthoflavone] results in decreased expression of SULT2A6 mRNA (PMID 18164116)
- [Diethylnitrosamine co-treated with caffeic acid phenethyl ester] results in decreased expression of SULT2A6 mRNA (PMID 20360939)
- [Diethylnitrosamine co-treated with Clofibric Acid] affects the expression of SULT2A6 mRNA (PMID 17602206)
- [Diethylnitrosamine co-treated with kojic acid co-treated with Diethylnitrosamine] results in decreased expression of SULT4A1 mRNA (PMID 18544905)
- [Diethylnitrosamine co-treated with kojic acid] results in decreased expression of SULT4A1 mRNA (PMID 18544905)
- [Fenofibrate co-treated with Diethylnitrosamine] results in decreased expression of SULT4A1 mRNA (PMID 18253720)
- [Diethylnitrosamine co-treated with Clofibric Acid] affects the expression of SUPT5H mRNA (PMID 17602206)
- [Diethylnitrosamine co-treated with Thioacetamide] results in decreased expression of SURF6 mRNA (PMID 28943392)
- [Diethylnitrosamine co-treated with Thioacetamide] results in increased expression of SV2B mRNA (PMID 28943392)
- [indole-3-carbinol co-treated with Diethylnitrosamine co-treated with Acetylcysteine] results in decreased expression of SVS3A mRNA (PMID 22129741)
- [Diethylnitrosamine co-treated with beta-Naphthoflavone] results in decreased expression of SYBL1 mRNA (PMID 18164116)
- [Diethylnitrosamine co-treated with Clofibric Acid] affects the expression of SYCP3 mRNA (PMID 17602206)
- [Diethylnitrosamine co-treated with beta-Naphthoflavone] results in decreased expression of SYNRG mRNA (PMID 18164116)
- [indole-3-carbinol co-treated with Diethylnitrosamine] results in increased expression of SYT16 mRNA (PMID 22129741)
- [indole-3-carbinol co-treated with Diethylnitrosamine] results in increased expression of TAAR5 mRNA (PMID 22129741)
- [indole-3-carbinol co-treated with Diethylnitrosamine co-treated with Acetylcysteine] results in decreased expression of TAAR7E mRNA (PMID 22129741)
- [Diethylnitrosamine co-treated with Clofibric Acid] affects the expression of TAC2 mRNA (PMID 17602206)
- [Diethylnitrosamine co-treated with beta-Naphthoflavone] results in increased expression of TAGLN mRNA (PMID 18164116)
- [2-Acetylaminofluorene co-treated with Diethylnitrosamine] results in increased expression of TALDO1 mRNA (PMID 16158176)
- [Diethylnitrosamine co-treated with 2-Acetylaminofluorene] results in increased expression of TALDO1 mRNA (PMID 14656948)
- [Diethylnitrosamine co-treated with Thioacetamide] results in increased expression of TALDO1 mRNA (PMID 28943392)
- [Diethylnitrosamine co-treated with Clofibric Acid] affects the expression of TARS2 mRNA (PMID 17602206)
- [indole-3-carbinol co-treated with Diethylnitrosamine co-treated with Acetylcysteine] results in decreased expression of TAS2R108 mRNA (PMID 22129741)
- Diethylnitrosamine inhibits the reaction [Hydrocortisone results in increased activity of TAT protein] (PMID 16267830)
- [Diethylnitrosamine co-treated with Thioacetamide] results in increased expression of TAX1BP3 mRNA (PMID 28943392)
- [Diethylnitrosamine co-treated with Clofibric Acid] affects the expression of TBC1D23 mRNA (PMID 17602206)
- [Diethylnitrosamine co-treated with Clofibric Acid] affects the expression of TBL1XR1 mRNA (PMID 17602206)
- [indole-3-carbinol co-treated with Diethylnitrosamine] results in increased expression of TBL1XR1 mRNA (PMID 22129741)
- [Diethylnitrosamine co-treated with Clofibric Acid] affects the expression of TBL3 mRNA (PMID 17602206)
- [Diethylnitrosamine co-treated with Clofibric Acid] affects the expression of TBRG4 mRNA (PMID 17602206)
- [Diethylnitrosamine co-treated with kojic acid] results in decreased expression of TBXAS1 mRNA (PMID 18544905)
- [Diethylnitrosamine co-treated with Clofibric Acid] affects the expression of TC2N mRNA (PMID 17602206)
- [Diethylnitrosamine co-treated with Clofibric Acid] affects the expression of TCEA1 mRNA (PMID 17602206)
- [2-Acetylaminofluorene co-treated with Diethylnitrosamine] results in increased expression of TCEAL9 mRNA (PMID 16158176)
- [Diethylnitrosamine co-treated with 2-Acetylaminofluorene] results in increased expression of TCEAL9 mRNA (PMID 14656948)
- [Diethylnitrosamine co-treated with Thioacetamide] results in increased expression of TCEAL9 mRNA (PMID 28943392)
- [Diethylnitrosamine co-treated with beta-Naphthoflavone] results in increased expression of TCF19 mRNA (PMID 18164116)
- [Fenofibrate co-treated with Diethylnitrosamine] results in decreased expression of TCP1 mRNA (PMID 18253720)
- [indole-3-carbinol co-treated with Diethylnitrosamine co-treated with Acetylcysteine] results in decreased expression of TCP10B mRNA (PMID 22129741)
- [indole-3-carbinol co-treated with Diethylnitrosamine] results in increased expression of TCP11L1 mRNA (PMID 22129741)
- [Diethylnitrosamine co-treated with caffeic acid phenethyl ester] results in increased expression of TEC mRNA (PMID 20360939)
- [Diethylnitrosamine co-treated with beta-Naphthoflavone] results in increased expression of TEF mRNA (PMID 18164116)
- Plant Extracts inhibits the reaction [Diethylnitrosamine results in increased expression of TEK mRNA] (PMID 17034775)
- [Diethylnitrosamine co-treated with beta-Naphthoflavone] results in decreased expression of TENM2 mRNA (PMID 18164116)
- fumagillin inhibits the reaction [Diethylnitrosamine results in increased activity of TERT protein] (PMID 15682466)
- fumagillin inhibits the reaction [Diethylnitrosamine results in increased expression of TERT mRNA] (PMID 15682466)
- [Diethylnitrosamine co-treated with beta-Naphthoflavone] results in increased expression of TFF1 mRNA (PMID 18164116)
- [Diethylnitrosamine co-treated with Clofibric Acid] affects the expression of TFF3 mRNA (PMID 17602206)
- [Diethylnitrosamine co-treated with Clofibric Acid] affects the expression of TFPI mRNA (PMID 17602206)
- [Copper co-treated with Diethylnitrosamine] results in increased expression of TFRC mRNA (PMID 20302851)
- [Copper co-treated with Diethylnitrosamine] results in increased expression of TFRC protein (PMID 20302851)
- [Iron co-treated with Diethylnitrosamine co-treated with Copper] results in decreased expression of TFRC mRNA (PMID 20302851)
- [Iron co-treated with Diethylnitrosamine] results in decreased expression of TFRC mRNA (PMID 20302851)
- [Iron co-treated with Diethylnitrosamine] results in decreased expression of TFRC protein (PMID 20302851)
- [Diethylnitrosamine co-treated with caffeic acid phenethyl ester] results in increased expression of TG mRNA (PMID 20360939)
- Plant Extracts inhibits the reaction [Diethylnitrosamine results in increased expression of TGFA protein] (PMID 18367157)
- [2-Acetylaminofluorene co-treated with Diethylnitrosamine] results in increased expression of TGFB1 protein (PMID 15368444)
- alogliptin inhibits the reaction [[Diethylnitrosamine co-treated with Carbon Tetrachloride] results in increased expression of TGFB1 protein] (PMID 33840231)
- alogliptin promotes the reaction [taxifolin inhibits the reaction [[Diethylnitrosamine co-treated with Carbon Tetrachloride] results in increased expression of TGFB1 protein]] (PMID 33840231)
- [Ascorbic Acid co-treated with kojic acid co-treated with Diethylnitrosamine] results in decreased expression of TGFB1 mRNA (PMID 18544905)
- [Diethylnitrosamine co-treated with Carbon Tetrachloride] results in increased expression of TGFB1 protein (PMID 33840231)
- [Diethylnitrosamine co-treated with Phenobarbital] results in increased expression of TGFB1 protein (PMID 28414157)
- myrrh resin analog inhibits the reaction [[Diethylnitrosamine co-treated with Phenobarbital] results in increased expression of TGFB1 protein] (PMID 28414157)
- Plant Extracts inhibits the reaction [[Diethylnitrosamine co-treated with Phenobarbital] results in increased expression of TGFB1 protein] (PMID 28414157)
- taxifolin inhibits the reaction [[Diethylnitrosamine co-treated with Carbon Tetrachloride] results in increased expression of TGFB1 protein] (PMID 33840231)
- taxifolin promotes the reaction [alogliptin inhibits the reaction [[Diethylnitrosamine co-treated with Carbon Tetrachloride] results in increased expression of TGFB1 protein]] (PMID 33840231)
- [Diethylnitrosamine co-treated with Thioacetamide co-treated with Thioctic Acid] affects the expression of TGFB2 mRNA (PMID 23830814)
- [Diethylnitrosamine co-treated with Clofibric Acid] affects the expression of TGFBI mRNA (PMID 17602206)
- [Diethylnitrosamine co-treated with Phenobarbital] results in decreased expression of TGFBR1 mRNA (PMID 8001232)
- [Diethylnitrosamine co-treated with Phenobarbital] results in decreased expression of TGFBR1 protein (PMID 8001232)
- [Phenobarbital co-treated with Diethylnitrosamine] results in decreased expression of TGFBR1 mRNA (PMID 8565130)
- [Diethylnitrosamine co-treated with Phenobarbital] results in decreased expression of TGFBR2 mRNA (PMID 8001232)
- [Diethylnitrosamine co-treated with Phenobarbital] results in decreased expression of TGFBR2 protein (PMID 8001232)
- [Phenobarbital co-treated with Diethylnitrosamine] results in decreased expression of TGFBR2 mRNA (PMID 8565130)
- [Diethylnitrosamine co-treated with beta-Naphthoflavone] results in increased expression of TGFBR3 mRNA (PMID 18164116)
- [Diethylnitrosamine co-treated with Phenobarbital] results in decreased expression of TGFBR3 mRNA (PMID 8001232)
- [Diethylnitrosamine co-treated with Phenobarbital] results in decreased expression of TGFBR3 protein (PMID 8001232)
- [Phenobarbital co-treated with Diethylnitrosamine] results in decreased expression of TGFBR3 mRNA (PMID 8565130)
- [indole-3-carbinol co-treated with Diethylnitrosamine] results in increased expression of TGM1 mRNA (PMID 22129741)
- [Diethylnitrosamine co-treated with caffeic acid phenethyl ester] results in increased expression of TGM4 mRNA (PMID 20360939)
- [indole-3-carbinol co-treated with Diethylnitrosamine] results in increased expression of TGM4 mRNA (PMID 22129741)
- [Diethylnitrosamine co-treated with caffeic acid phenethyl ester] results in decreased expression of TH mRNA (PMID 20360939)
- [Diethylnitrosamine co-treated with beta-Naphthoflavone] results in increased expression of THBS1 mRNA (PMID 18164116)
- [Diethylnitrosamine co-treated with Clofibric Acid] affects the expression of THOP1 mRNA (PMID 17602206)
- [Diethylnitrosamine co-treated with beta-Naphthoflavone] results in increased expression of THRSP mRNA (PMID 18164116)
- [Diethylnitrosamine co-treated with Thioacetamide] results in decreased expression of THRSP mRNA (PMID 28943392)
- [Diethylnitrosamine co-treated with beta-Naphthoflavone] results in increased expression of THY1 mRNA (PMID 18164116)
- [Diethylnitrosamine co-treated with Clofibric Acid] affects the expression of TIMM10B mRNA (PMID 17602206)
- [Diethylnitrosamine co-treated with Clofibric Acid] affects the expression of TIMM13 mRNA (PMID 17602206)
- [Diethylnitrosamine co-treated with Clofibric Acid] affects the expression of TIMM8A mRNA (PMID 17602206)
- [Diethylnitrosamine co-treated with Clofibric Acid] affects the expression of TIMM8B mRNA (PMID 17602206)
- [Diethylnitrosamine co-treated with Clofibric Acid] affects the expression of TIMM9 mRNA (PMID 17602206)
- carfilzomib inhibits the reaction [Diethylnitrosamine results in increased expression of TIMP1 protein] (PMID 24632418)
- [Diethylnitrosamine co-treated with beta-Naphthoflavone] results in increased expression of TIMP1 mRNA (PMID 18164116, 20045035)
- [Diethylnitrosamine co-treated with Thioacetamide] results in increased expression of TIMP1 mRNA (PMID 28943392)
- [Diethylnitrosamine co-treated with Thioacetamide] results in increased expression of TIMP2 mRNA (PMID 28943392)
- [Methylcholanthrene co-treated with Diethylnitrosamine] results in increased expression of TIMP2 mRNA (PMID 12015029)
- [Methylcholanthrene co-treated with Diethylnitrosamine] results in increased expression of TIMP2 protein (PMID 12015029)
- [Diethylnitrosamine co-treated with Methylcholanthrene] results in decreased expression of TIMP3 protein (PMID 21163286)
- [Diethylnitrosamine co-treated with Methylcholanthrene] results in increased methylation of TIMP3 gene (PMID 21163286)
- [Diethylnitrosamine co-treated with caffeic acid phenethyl ester] results in decreased expression of TK1 mRNA (PMID 20360939)
- [Diethylnitrosamine co-treated with Thioacetamide] results in decreased expression of TKFC mRNA (PMID 28943392)
- [2-Acetylaminofluorene co-treated with Diethylnitrosamine] results in increased expression of TKT mRNA (PMID 16158176)
- [Diethylnitrosamine co-treated with 2-Acetylaminofluorene] results in increased expression of TKT mRNA (PMID 14656948)
- [Diethylnitrosamine co-treated with caffeic acid phenethyl ester] results in decreased expression of TKT mRNA (PMID 20360939)
- [Diethylnitrosamine co-treated with beta-Naphthoflavone] results in decreased expression of TLR2 mRNA (PMID 18164116)
- alogliptin inhibits the reaction [[Diethylnitrosamine co-treated with Carbon Tetrachloride] results in increased expression of TLR4 protein] (PMID 33840231)
- alogliptin promotes the reaction [taxifolin inhibits the reaction [[Diethylnitrosamine co-treated with Carbon Tetrachloride] results in increased expression of TLR4 protein]] (PMID 33840231)
- [Diethylnitrosamine co-treated with Carbon Tetrachloride] results in increased expression of TLR4 protein (PMID 33840231)
- taxifolin inhibits the reaction [[Diethylnitrosamine co-treated with Carbon Tetrachloride] results in increased expression of TLR4 protein] (PMID 33840231)
- taxifolin promotes the reaction [alogliptin inhibits the reaction [[Diethylnitrosamine co-treated with Carbon Tetrachloride] results in increased expression of TLR4 protein]] (PMID 33840231)
- Chloroquine inhibits the reaction [[Diethylnitrosamine co-treated with N-nitrosomorpholine] results in increased expression of TLR9 protein] (PMID 24990399)
- [Diethylnitrosamine co-treated with N-nitrosomorpholine] results in increased expression of TLR9 protein (PMID 24990399)
- [Diethylnitrosamine co-treated with Clofibric Acid] affects the expression of TM2D1 mRNA (PMID 17602206)
- [Diethylnitrosamine co-treated with Thioacetamide] results in decreased expression of TM7SF2 mRNA (PMID 28943392)
- [Diethylnitrosamine co-treated with beta-Naphthoflavone] results in increased expression of TMED3 mRNA (PMID 18164116)
- [Diethylnitrosamine co-treated with Phenobarbital] results in decreased methylation of TMEM100 promoter (PMID 25374375)
- [Diethylnitrosamine co-treated with Phenobarbital] results in increased expression of TMEM100 mRNA (PMID 25374375)
- [indole-3-carbinol co-treated with Diethylnitrosamine] results in increased expression of TMEM102 mRNA (PMID 22129741)
- [Diethylnitrosamine co-treated with Clofibric Acid] affects the expression of TMEM126A mRNA (PMID 17602206)
- [indole-3-carbinol co-treated with Diethylnitrosamine co-treated with Acetylcysteine] results in decreased expression of TMEM140 mRNA (PMID 22129741)
- [Diethylnitrosamine co-treated with beta-Naphthoflavone] results in increased expression of TMEM147 mRNA (PMID 18164116)
- [indole-3-carbinol co-treated with Diethylnitrosamine] results in increased expression of TMEM164 mRNA (PMID 22129741)
- [indole-3-carbinol co-treated with Diethylnitrosamine] results in increased expression of TMEM171 mRNA (PMID 22129741)
- [Diethylnitrosamine co-treated with beta-Naphthoflavone] results in increased expression of TMEM184C mRNA (PMID 18164116)
- [Diethylnitrosamine co-treated with Clofibric Acid] affects the expression of TMEM30A mRNA (PMID 17602206)
- [Diethylnitrosamine co-treated with Phenobarbital] results in increased expression of TMEM37 mRNA (PMID 25374375)
- [Diethylnitrosamine co-treated with Phenobarbital] results in increased methylation of TMEM37 promoter (PMID 25374375)
- [Diethylnitrosamine co-treated with Thioacetamide] results in decreased expression of TMEM53 mRNA (PMID 28943392)
- [Diethylnitrosamine co-treated with beta-Naphthoflavone] results in decreased expression of TMEM70 protein (PMID 27914986, 28903497)
- [Diethylnitrosamine co-treated with Fenbendazole] results in decreased expression of TMEM70 protein (PMID 27914986)
- [Diethylnitrosamine co-treated with Methapyrilene] results in decreased expression of TMEM70 protein (PMID 28903497)
- [Diethylnitrosamine co-treated with Phenobarbital] results in decreased expression of TMEM70 protein (PMID 27914986)
- [Diethylnitrosamine co-treated with Piperonyl Butoxide] results in decreased expression of TMEM70 protein (PMID 27914986, 28903497)
- [Diethylnitrosamine co-treated with Thioacetamide] results in decreased expression of TMEM70 protein (PMID 27914986, 28903497)
- [Diethylnitrosamine co-treated with Thioacetamide] results in decreased expression of TMEM86B mRNA (PMID 28943392)
- caffeic acid phenethyl ester inhibits the reaction [Diethylnitrosamine results in increased expression of TMOD2 mRNA] (PMID 20360939)
- [Diethylnitrosamine co-treated with Thioacetamide] results in decreased expression of TMPRSS6 mRNA (PMID 28943392)
- [indole-3-carbinol co-treated with Diethylnitrosamine] results in increased expression of TMPRSS7 mRNA (PMID 22129741)
- [Diethylnitrosamine co-treated with Clofibric Acid] affects the expression of TMSB10 mRNA (PMID 17602206)
- [Diethylnitrosamine co-treated with Thioacetamide] results in increased expression of TMSB10 mRNA (PMID 28943392)
- [Diethylnitrosamine co-treated with beta-Naphthoflavone] results in increased expression of TMSB15B2 mRNA (PMID 18164116)
- [Diethylnitrosamine co-treated with Clofibric Acid] affects the expression of TMT1A mRNA (PMID 17602206)
- [indole-3-carbinol co-treated with Diethylnitrosamine] results in increased expression of TMTC4 mRNA (PMID 22129741)
- [Diethylnitrosamine co-treated with beta-Naphthoflavone] results in increased expression of TNC mRNA (PMID 18164116)
- [2-Acetylaminofluorene co-treated with Diethylnitrosamine] results in increased expression of TNF protein (PMID 18271918)
- [Carbon Tetrachloride co-treated with Diethylnitrosamine] results in increased expression of TNF protein (PMID 28935427)
- chrysin inhibits the reaction [[Diethylnitrosamine co-treated with ferric nitrilotriacetate] results in increased expression of TNF protein] (PMID 23194824)
- [Dietary Fats co-treated with Diethylnitrosamine] results in increased expression of TNF mRNA (PMID 19004024)
- [Diethylnitrosamine co-treated with beta-Naphthoflavone] results in increased expression of TNF mRNA (PMID 21295105)
- [Diethylnitrosamine co-treated with ferric nitrilotriacetate] results in increased expression of TNF protein (PMID 23194824)
- [Diethylnitrosamine co-treated with kojic acid co-treated with Diethylnitrosamine] results in decreased expression of TNF mRNA (PMID 18544905)
- [Diethylnitrosamine co-treated with Thioacetamide co-treated with Thioctic Acid] affects the expression of TNF mRNA (PMID 23830814)
- Hesperidin inhibits the reaction [[Carbon Tetrachloride co-treated with Diethylnitrosamine] results in increased expression of TNF protein] (PMID 28935427)
- isoquercitrin inhibits the reaction [[Diethylnitrosamine co-treated with beta-Naphthoflavone] results in increased expression of TNF mRNA] (PMID 21295105)
- juzentaihoto inhibits the reaction [Diethylnitrosamine results in increased expression of TNF protein] (PMID 18785209)
- [Lycopene co-treated with Diethylnitrosamine] results in increased expression of TNF mRNA (PMID 19551842)
- [Phenobarbital co-treated with Diethylnitrosamine] results in increased expression of TNF protein (PMID 35113675)
- piperlongumine inhibits the reaction [[Phenobarbital co-treated with Diethylnitrosamine] results in increased expression of TNF protein] (PMID 35113675)
- [Plant Extracts co-treated with Diethylnitrosamine] results in increased expression of TNF mRNA (PMID 19551842)
- Plant Extracts inhibits the reaction [Diethylnitrosamine results in increased expression of TNF protein] (PMID 28804948)
- [Diethylnitrosamine co-treated with Clofibric Acid] affects the expression of TNFAIP1 mRNA (PMID 17602206)
- [Diethylnitrosamine co-treated with Thioacetamide] results in increased expression of TNFRSF10B mRNA (PMID 23830814)
- Thioctic Acid inhibits the reaction [[Diethylnitrosamine co-treated with Thioacetamide] results in increased expression of TNFRSF10B mRNA] (PMID 23830814)
- [indole-3-carbinol co-treated with Diethylnitrosamine] results in increased expression of TNFRSF11A mRNA (PMID 22129741)
- [Diethylnitrosamine co-treated with beta-Naphthoflavone] results in increased expression of TNFRSF12A mRNA (PMID 18164116)
- [Diethylnitrosamine co-treated with Thioacetamide] results in increased expression of TNFRSF12A mRNA (PMID 28943392)
- [indole-3-carbinol co-treated with Diethylnitrosamine] results in increased expression of TNFRSF12A mRNA (PMID 22129741)
- [indole-3-carbinol co-treated with Diethylnitrosamine co-treated with Acetylcysteine] results in decreased expression of TNFRSF13C mRNA (PMID 22129741)
- 3,4,5,4'-tetramethoxystilbene promotes the reaction [[Diethylnitrosamine co-treated with Phenobarbital] results in decreased expression of TNFRSF1A mRNA] (PMID 27048571)
- [Diethylnitrosamine co-treated with beta-Naphthoflavone] results in increased expression of TNFRSF1A protein (PMID 21295105)
- [Diethylnitrosamine co-treated with Phenobarbital] results in decreased expression of TNFRSF1A mRNA (PMID 27048571)
- isoquercitrin inhibits the reaction [[Diethylnitrosamine co-treated with beta-Naphthoflavone] results in increased expression of TNFRSF1A protein] (PMID 21295105)
- [indole-3-carbinol co-treated with Diethylnitrosamine co-treated with Acetylcysteine] results in decreased expression of TNFRSF1B mRNA (PMID 22129741)
- 3,4,5,4'-tetramethoxystilbene affects the reaction [[Diethylnitrosamine co-treated with Phenobarbital] results in increased expression of TNFSF10 mRNA] (PMID 27048571)
- [Diethylnitrosamine co-treated with kojic acid co-treated with Diethylnitrosamine] results in decreased expression of TNFSF10 mRNA (PMID 18544905)
- [Diethylnitrosamine co-treated with Phenobarbital] results in increased expression of TNFSF10 mRNA (PMID 27048571)
- [Diethylnitrosamine co-treated with Thioacetamide co-treated with Thioctic Acid] results in decreased expression of TNFSF10 mRNA (PMID 23830814)
- [3,4,5,4'-tetramethoxystilbene co-treated with Diethylnitrosamine co-treated with Phenobarbital] results in decreased expression of TNFSF11 mRNA (PMID 27048571)
- [Diethylnitrosamine co-treated with Clofibric Acid] affects the expression of TNKS2 mRNA (PMID 17602206)
- [Diethylnitrosamine co-treated with beta-Naphthoflavone] results in increased expression of TNNC1 mRNA (PMID 18164116)
- caffeic acid phenethyl ester inhibits the reaction [Diethylnitrosamine results in increased expression of TNNT1 mRNA] (PMID 20360939)
- [Diethylnitrosamine co-treated with beta-Naphthoflavone] results in decreased expression of TNS4 mRNA (PMID 18164116)
- [Diethylnitrosamine co-treated with Phenobarbital] results in increased expression of TOMM20 mRNA (PMID 25374375)
- [Diethylnitrosamine co-treated with Phenobarbital] results in increased methylation of TOMM20 promoter (PMID 25374375)
- [Diethylnitrosamine co-treated with Clofibric Acid] affects the expression of TOMM22 mRNA (PMID 17602206)
- [Fenofibrate co-treated with Diethylnitrosamine] results in decreased expression of TOP1 mRNA (PMID 18253720)
- [Diethylnitrosamine co-treated with beta-Naphthoflavone] results in increased expression of TOP2A mRNA (PMID 18164116)
- [indole-3-carbinol co-treated with Diethylnitrosamine] results in increased expression of TOP2A mRNA (PMID 22129741)
- Acetylcysteine inhibits the reaction [[indole-3-carbinol co-treated with Diethylnitrosamine] results in increased expression of TOR3A mRNA] (PMID 22129741)
- [Diethylnitrosamine co-treated with beta-Naphthoflavone] results in decreased expression of TOR3A mRNA (PMID 18164116)
- [Diethylnitrosamine co-treated with Clofibric Acid] affects the expression of TOR3A mRNA (PMID 17602206)
- [indole-3-carbinol co-treated with Diethylnitrosamine co-treated with Acetylcysteine] results in decreased expression of TOR3A mRNA (PMID 22129741)
- [indole-3-carbinol co-treated with Diethylnitrosamine] results in increased expression of TOR3A mRNA (PMID 22129741)
- [5,7-dimethoxyflavone co-treated with Diethylnitrosamine] results in increased expression of TP53 mRNA (PMID 21554863)
- [5,7-dimethoxyflavone co-treated with Diethylnitrosamine] results in increased expression of TP53 protein (PMID 21554863)
- [Acetoxyacetylaminofluorene co-treated with Diethylnitrosamine] results in increased expression of TP53 protein (PMID 10741303)
- caffeic acid phenethyl ester inhibits the reaction [Diethylnitrosamine results in decreased expression of TP53 mRNA] (PMID 20360939)
- Caffeine inhibits the reaction [Diethylnitrosamine results in increased expression of TP53 protein] (PMID 11751435)
- Caffeine inhibits the reaction [Diethylnitrosamine results in increased phosphorylation of TP53 protein] (PMID 11751435)
